Flucloronide (USAN)
KEGG drug D04201
Also called: Fluclorolone acetonide (INN)

Properties
Formula: C24H29Cl2FO5
Exact mass: 486.1376
Mol weight: 487.38

Efficacy
Anti-inflammatory, Glucocorticoid receptor agonist

Targets
NR3C1 (GR)

Pathways of the targets
Neuroactive ligand-receptor interaction (hsa04080)

Class
Anti-inflammatory
DG01955  Corticosteroid
DG02068  Glucocorticoid

Classification
Anatomical Therapeutic Chemical (ATC) classification > D DERMATOLOGICALS > D07 CORTICOSTEROIDS, DERMATOLOGICAL PREPARATIONS > D07A CORTICOSTEROIDS, PLAIN > D07AC Corticosteroids, potent (group III) > D07AC02 Fluclorolone
Drug groups > Anti-inflammatory > DG01955  Corticosteroid > DG02068  Glucocorticoid
Target-based classification of drugs > Nuclear receptors > Estrogen like receptors > 3-Ketosteroid receptor > NR3C1 (GR)

Comment
ATC code: D07AC02

Cross-references
CAS: 3693-39-8
PubChem: 47206147
LigandBox: D04201
NIKKAJI: J8.216C
